MNXR157929: Lumped glycosyltransferase reactions group O:18: mannosyltransferases

Reaction: N-acetyl-alpha-D-galactosaminyl-diphospho-ditrans,octacis-undecaprenol (MNXM1094356) + 3 GDP-alpha-D-mannose (MNXM1104188) = Periplasmic O antigen group O:18 repeat unit on undecaprenyl diphosphate carrier (MNXM1094366) + 3 GDP (MNXM1103285)
Not balanced or not checked.

The same reaction in each source database:
- BiGG GTLOA18 (Lumped glycosyltransferase reactions group O:18: mannosyltransferases): 3 GDP C10H12N5O11P2 + Periplasmic O antigen group O:18 repeat unit on undecaprenyl diphosphate carrier = 3 GDP-D-mannose + N-acetyl-alpha-D-galactosaminyl-diphospho-ditrans,octacis-undecaprenol
